Pcdh15
Organism: Mus musculus
Protein name: Protocadherin-15

Receptors in cell-cell communication lists:
Cdh23 (Cadherin-23): listed by NicheNet v1; predicted
Cftr (Cystic fibrosis transmembrane conductance regulator): listed by NicheNet v1; predicted
Dlg4 (MAGUK scaffold protein DLG4): listed by NicheNet v1; predicted